Pathway: beta-ketoadipate pathway
Organism: Burkholderia cepacia (Pseudomonas cepacia)

Class: Aromatic compound metabolism

Sub-pathway: 3-carboxy-cis,cis-muconate from 3,4-dihydroxybenzoate
Step 1 of 1: Protocatechuate 3,4-dioxygenase alpha chain, gene pcaG, UniProt P15109
  Function: Part of the protocatechuate 3,4-dioxygenase complex that catalyzes the oxidative cleavage of protocatechuate (3,4-dihydroxybenzoate) to 3-carboxy-cis,cis-muconate (By similarity). Plays an essential role in the utilization of numerous aromatic compounds via the beta-ketoadipate pathway (By similarity).
  Evidence for the pathway: by similarity
Step 1 of 1: Protocatechuate 3,4-dioxygenase beta chain, gene pcaH, UniProt P15110, EC 1.13.11.3
  3,4-dihydroxybenzoate + O2 => 3-carboxy-cis,cis-muconate + 2 H(+) [RHEA:10084]
  Cofactors: Fe(3+)
  Function: Part of the protocatechuate 3,4-dioxygenase complex that catalyzes the oxidative cleavage of protocatechuate (3,4-dihydroxybenzoate) to 3-carboxy-cis,cis-muconate (By similarity). Plays an essential role in the utilization of numerous aromatic compounds via the beta-ketoadipate pathway (By similarity).
  Evidence for the pathway: by similarity
